Text mining of the figure suggests these Homo sapiens genes: CGAS, TBK1, ENPP1, IRF3
Text mining of the figure suggests these Mus musculus genes: Cgas, Tbk1, Enpp1, Irf3

Caption: Figure.
Paper: Small molecules targeting the innate immune cGAS‒STING‒TBK1 signaling pathway. Chunyong Ding, et al. Acta Pharm Sin B. 2020 Dec;10(12):2272-2298. PMC7745059, GA1
Pathway figure: Small molecules targeting the innate immune cGAS‒STING‒TBK1 signaling pathway
